A KEGG ortholog group

[Functional classification]
- KEGG Orthology (KO) > Brite Hierarchies > Protein families: metabolism > Protein kinases
- Enzymes > 2. Transferases > 2.7  Transferring phosphorus-containing groups > 2.7.11  Protein-serine/threonine kinases > 2.7.11.1  non-specific serine/threonine protein kinase
- Protein kinases > Serine/threonine kinases: CAMK group > CAMKL family

This ortholog is NPR/Hal family protein kinase.
KEGG ortholog K28035
Symbol: NPR, HAL
EC: 2.7.11.1

[Genes in model organisms]
- Saccharomyces cerevisiae (budding yeast): SAT4, RTK1, PRR2, HAL5, PTK2, KKQ8, PTK1, NPR1, HRK1
- Schizosaccharomyces pombe (fission yeast): nnk1, oca2, hal4

[Cross-references]
- COG: COG0515

[References]
- Mulet JM et al. A novel mechanism of ion homeostasis and salt tolerance in yeast: the Hal4 and Hal5 protein kinases modulate the Trk1-Trk2 potassium transporter. Mol Cell Biol 19:3328-37 (1999) doi:10.1128/MCB.19.5.3328
- Burchett SA et al. Identification of novel pheromone-response regulators through systematic overexpression of 120 protein kinases in yeast. J Biol Chem 276:26472-8 (2001) doi:10.1074/jbc.M103436200
- Kaouass M et al. The STK2 gene, which encodes a putative Ser/Thr protein kinase, is required for high-affinity spermidine transport in Saccharomyces cerevisiae. Mol Cell Biol 17:2994-3004 (1997) PMID:9154797
- De Craene JO et al. The Npr1 kinase controls biosynthetic and endocytic sorting of the yeast Gap1 permease. J Biol Chem 276:43939-48 (2001) doi:10.1074/jbc.M102944200
